Pathway figure: Antagonizing IFN-mediated immune responses by coronavirus
Paper: Innate immune sensing of coronavirus and viral evasion strategies. Yusuke Kasuga, et al. Exp Mol Med. 2021 May;53(5):723-736. PMC8099713, F3
Automatic matches of the figure's words to Homo sapiens gene names (unchecked): IFNAR1, IFNAR2, STAT1, STAT2, TYK2, JAK1, IRF9, EIF2A, IRF7, ISG15
Automatic matches of the figure's words to Mus musculus gene names (unchecked): Ifnar1, Ifnar2, Stat1, Stat2, Ifna, Tyk2, Jak1, Irf9, Eif2a, Irf7, Isg15

Caption: Secreted type I IFNs, IFN-α, and IFN-β can activate IFNAR1/2 in bystander cells to provoke the host antiviral program. On the other hand, coronavirus suppresses host antiviral IFN responses by targeting multiple components of the IFN signaling pathway through the inhibitory functions of viral proteins.
